Caption: Translocation pathways for transmembrane proteins, lipoproteins, and peripheral membrane proteins in Syn3A. Protein subunits’ localizations are classified as the cytoplasm, peripheral membrane, transmembrane, and secretory in Syn3A. Most kinds of transmembrane proteins (72/84) are cotranslationally inserted via the SRP/SR/Sec pathway that recognized by SRP during translation. Twelve unique kinds of tail-anchored (TA) membrane proteins can be post-translationally inserted via YidC. Secretory proteins are translocated via the SecA/Sec translocon recognized by SecA; 13 kinds of lipoproteins, after modification, anchor to and diffuse within the outer membrane leaflet, while 2 others are secreted to the extracellular space. The failure of targeting in cotranslational translocation is considered and will lead to protein degradation by transmembrane protease FtsH. Peripheral membrane proteins reversibly associate with the membrane by binding to transmembrane proteins and/or membrane lipids, thereby carrying out their functions at the membrane interface. Proteins in the cytoplasm (omitted) are translated and then function in the cytoplasm. Reactions constrained on the membrane are labeled as 2D. Signal reception in SRP/SR/Sec and cargo binding in SecA/Sec are coupled reactions between the 3D cytoplasm and the 2D membrane. Adapted from Du Plessis, D. J.; Nouwen, N.; Driessen, A. J. The Sec translocase. Biochimica et Biophysica Acta (BBA)Biomembranes 2011, 1808, 851–865. Copyright 2011/ELSEVIER
Paper: Assembly of Macromolecular Complexes in the Whole-Cell
Model of a Minimal Cell. Enguang Fu, et al. J Phys Chem B. 2025 Dec 22;130(1). PMC12794154, F2
Pathway figure: Translocation pathways for transmembrane proteins, lipoproteins, and peripheral membrane proteins in Syn3A
